Regulation of endogenous retroelements by KRAB-ZFP proteins

Organism: Homo sapiens
Source: Reactome R-HSA-9843940; GO: transposable element silencing by heterochromatin formation (GO:0141005)

Part of: Regulation of endogenous retroelements

Krüppel-associated box domain (KRAB) zinc finger proteins (KRAB-ZFPs) contain a transcriptionally repressive N-terminal domain, the KRAB domain, and a C-terminal domain, the ZFP domain, that contains 2-40 zinc fingers and binds specific sequences of DNA (reviewed in Ecco et al. 2017, Yang et al. 2017). The human genome contains about 352 (Lukic et al. 2014), 378 (de Tribolet-Hardy et al. 2023), or 423 (Huntley et al. 2006) KRAB-ZFP genes, making them the largest family of transcription regulators.
About two thirds or more of KRAB-ZFPs bind transposable elements (Schmitges et al. 2016, Imbeault et al. 2017, de Tribolet-Hardy et al. 2023) and KRAB-ZFPs appear to coevolve with retroelements such that a KRAB-ZFP binds and transcriptionally silences a specific set of retroelements (reviewed in Ecco et al. 2017). The number of KRAB-ZFP genes correlates with the number of retroelements in mammalian genomes and younger retroelements bind fewer KRAB-ZFPs, suggesting an "arms race" in which the evolution of new KRAB-ZFPs is driven by and lags the appearance of new transposable elements (Thomas and Schneider 2011, Jacobs et al. 2014, Imbeault et al. 2017, reviewed in Ecco et al. 2017, Yang et al. 2017).
The repressive action of KRAB-ZFPs is mediated by the scaffold protein TRIM28 (also called KAP1), the RBCC domain of which binds the N-terminal KRAB domains of KRAB-ZFPs (Friedman et al. 1996). TRIM28 autoSUMOylates and recruits effectors, such as the histone H3 lysine-9 trimethyltransferase SETDB1 (also called ESET) (Schultz et al. 2002) and the NuRD repressor complex (Schultz et al. 2001).
The HUSH complex (MPHOSPH8:TASOR:PPHLN1) plays a nonredundant role with TRIM28 in silencing some young LINE1 retroelements, which are only weakly repressed by TRIM28 or HUSH alone (Robbez-Masson et al. 2018).
PMID: 16606702, 29728366, 28273063, 27852650, 28765213, 25274305, 28935117, 21784874, 37730438, 11230151, 24162661, 8769649, 11959841

Steps in order:

Reaction 1: KRAB-ZFP binds retroelement DNA in chromatin
The C-terminal zinc finger domains of KRAB-ZFPs bind particular DNA sequences (Jacobs et al. 2014, Najafabadi et al. 2015, Schmitges et al. 2016, Imbeault et al. 2017, Carter et al. 2022, Fukuda et al. 2022, meta-analysis of bound motifs in Barazandeh et al. 2018). Amino acid residues 1, 2, 3, and 6 of the C2H2 α-helix are responsible for the direct interactions with specific DNA target sites (Pavletich and Pabo 1991). Systematic chromatin immunoprecipitations demonstrate that about two thirds or more of KRAB-ZFPs bind sequences in retroelements, with each specific KRAB-ZFP binding a specific set of retroelements (Najafabadi et al. 2015, Schmitges et al. 2016, Imbeault et al. 2017, de Tribolet-Hardy et al. 2023). Some KRAB-ZFPs such as ZNF91 and ZNF93 appear to evolve in response to the appearance of new retroelements and repress the transcription of these retrolements until new derivatives of the retroelement appear that have lost the binding site for the KRAB-ZFP (Jacobs et al. 2014). In humans, evolutionarily young retroelements are transcribed in the 4-cell to morula stages during embryogenesis and serve as enhancers for expression of neighboring genes until silenced by KRAB-ZFPs (Pontis et al. 2019, Carter et al. 2022).
Reaction: ZNFs that bind retroelements + Retroelement chromatin => KRAB-ZFP:retroelement chromatin
Takes place in: nucleoplasm
Where:
  ZNFs that bind retroelements = any of ZNF93, ZNF136, ZNF141, ZNF224, ZNF257, ZNF264, ZNF273, ZNF28, ZNF30, ZNF317, ZNF320, ZNF324, ZNF331, ZNF33A, ZNF354A, ZNF382, ZNF418, ZNF425, ZNF454, ZNF519, ZNF534, ZNF547, ZNF610, ZNF649, ZNF669, ZNF680, ZNF708, ZNF765, ZNF778, ZNF816
  Retroelement chromatin = complex of Retroelements repressed by KRAB-ZFPs, Nucleosome (Deacetylated)
  Retroelements repressed by KRAB-ZFPs = any of Target of ZNF93, L1MEC,F,G,L1MB7, L1PA2,3,6, MER70A,B,L2A,C, L2A,C, MLT1A,A0, MER52A,C, SVA_A,ALUJB, SVA_F,L1PA3, L1ME1,C,F,G, Target of ZNF320, L1ME1,L1MB7, MLT1H,1,2, Target of ZNF33A, Target of ZNF354A, Target of ZNF382, L1PA3,4,L2B,C, Target of ZNF425, Target of ZNF454, MER52A,D, Target of ZNF534, Target of ZNF547, MER1A,L2A, Target of ZNF649, HERV9,17, Target of ZNF680, MER41I,L2A,C, THE1B,L1PA4,5,6, MLT1A0,MSTD, MER9A3,L2A,C
  Target of ZNF93 = any of L1PA4, L1PA5, L1PA6, L1PA3-6160
  L1MEC,F,G,L1MB7 = any of L1MB7, L1MEC, L1MEF, L1MEG
  L1PA2,3,6 = any of L1PA6, SVA_B, L1PA7
  MER70A,B,L2A,C = any of L2A, L2C, MER70A, MER70B
  L2A,C = any of L2A, L2C
  MLT1A,A0 = any of MLT1A, MLT1A0
  MER52A,C = any of MER52A, MER52C
  SVA_A,ALUJB = any of ALUJB, SVA_A
  SVA_F,L1PA3 = any of L1PA3, SVA_F
  L1ME1,C,F,G = any of L1MB7, L1ME1, L1MEC, L1MEF, L1MEG
  Target of ZNF320 = any of HERVK-LTR14B, L2A
  L1ME1,L1MB7 = any of L1MB7, L1ME1
  MLT1H,1,2 = any of MLT1H, MLT1H1, MLT1H2
  Target of ZNF33A = any of L1MED, L1MEG, L2A, MER11A
  Target of ZNF354A = any of L1MB7, L1ME1, L1MEC, L1MEF
  Target of ZNF382 = any of L1MCA, L1ME1, L1MEC, L1MEF
  L1PA3,4,L2B,C = any of L1PA3, L1PA4, L2B, L2C
  Target of ZNF425 = any of ALUJR, L1M1, L1MA4, L2A
  Target of ZNF454 = any of L1MCA, L1MEC, L1PB1
  MER52A,D = any of MER52A, MER52D
  Target of ZNF534 = any of HERVH-LTR7up1, HERVH-LTR7up2, HERVH-int, L2A
  Target of ZNF547 = any of L2A, L2C, MER11A, ZOMBI
  MER1A,L2A = any of L2A, MER1A
  Target of ZNF649 = any of L1PA3, L1PA4, L1PA5, L1PA6
  HERV9,17 = any of HERV17, HERV9
  Target of ZNF680 = any of LTR27, LTR27B, LTR28, MER52A
  MER41I,L2A,C = any of L2A, L2C, MER41I
  THE1B,L1PA4,5,6 = any of L1PA4, L1PA5, L1PA6, THE1B
  MLT1A0,MSTD = any of MLT1A0, MSTD
  MER9A3,L2A,C = any of L2A, L2C, MER9A3
  Nucleosome (Deacetylated) = complex of 2 HIST1H4 (H4C1), 2 Histone H2B, 2 Histone H2A, 2 Histone H3
  Histone H2B = any of HIST1H2BK, HIST3H2BB, HIST1H2BA (H2BC1), HIST1H2BC (H2BC4), HIST1H2BD (H2BC5), HIST1H2BL, HIST1H2BN, HIST1H2BM, HIST1H2BB (H2BC3), HIST1H2BH (H2BC9), HIST1H2BO, HIST2H2BE, HIST1H2BJ, H2BFS (H2BC12L)
  Histone H2A = any of Histone H2A-Bbd (H2AB1), HIST1H2AB (H2AC4), HIST1H2AJ, HIST1H2AD (H2AC7), HIST1H2AC (H2AC6), HIST2H2AA3, HIST2H2AC, H2AFJ (H2AJ), H2AFV (H2AZ2), H2AFX (H2AX)
  Histone H3 = any of HIST1H3A (H3C1), HIST2H3A (H3C15), H3F3A (H3-3A)
  KRAB-ZFP:retroelement chromatin = complex of ZNFs that bind retroelements, Retroelement chromatin
PMID: 25690854, 35179489, 25274305, 31006620, 2028256, 28273063, 37730438, 27852650, 29146583, 35315771
Next: step 2

Reaction 2: TRIM28 (KAP1) binds KRAB-ZFP in KRAB-ZFP:retroelement chromatin
The TRIM28 dimer (also called KAP1 dimer, Fonti et al. 2019, Stoll et al. 2019) binds a subset of KRAB-ZFPs (Friedman et al. 1996, Moosmann et al. 1996, Stoll et al. 2019, also inferred from mouse ZFP809 (Zfp809 gene)) after the KRAB-ZFPs have bound DNA targets. The RBCC domain of TRIM28 binds the KRAB domain of the KRAB-ZFP (Friedman et al. 1996). The KRAB-ZFP ZNF91 has been shown to bind primate-specific retroelements (SVA_D, SVA_F, L1HS) and recruit TRIM28 (Jacobs et al. 2014). Other KRAB-ZFPs that associate with TRIM28 in 2-hybrid experiments are inferred to have the same activity (Schmitges et al. 2016, Imbeault et al. 2017). About three quarters of TRIM28 binding sites in the genome are located in endogenous retroelements and many binding sites correlate with histone H3 lysine-9 trimethylation and DNA methylation, marks of transcriptional silencing (Turelli et al. 2014). Some KRAB-ZFPs bind TRIM28 but do not repress expression while other KRAB-ZFPs do not bind TRIM28 and repress expression, indicating that other mechanisms of repression may exist (Murphy et al. 2016).
Reaction: KAP1 dimer + KRAB-ZFP:retroelement chromatin => TRIM28:KRAB-ZFP:retroelement chromatin
Takes place in: nucleoplasm
Where:
  KAP1 dimer = complex of 2 TRIM28
  TRIM28:KRAB-ZFP:retroelement chromatin = complex of 2 TRIM28, KRAB-ZFP:retroelement chromatin
PMID: 9016654, 31289231, 25274305, 27658112, 24879559, 28273063, 10653693, 27852650, 8769649, 31427381
Next: step 3

Reaction 3: TRIM28 in TRIM28:KRAB-ZFP:retroelement chromatin autoSUMOylates with SUMO2
The PHD domain of TRIM28 (KAP1) is a SUMO E3 ligase that catalyzes the autoSUMOylation of lysines 554, 575, 676, 750, 779, and 804 in the bromodomain of TRIM28 (Ivanov et al. 2007, Yang et al. 2015). SUMOylated TRIM28 recruits SETDB1 and the NuRD repressor complex and stimulates the lysine methylation activity of SETDB1 (Ivanov et al. 2007). TRIM28 is a dimer (Fobti et al. 2019) that can form oligomers (inferred from the mouse homolog in Sun et al. 2019).
Reaction: 24 SUMO2:UBE2I + TRIM28:KRAB-ZFP:retroelement chromatin => 24 UBE2I + SUMO2-6K-TRIM28:KRAB-ZFP:retroelement chromatin
Takes place in: nucleoplasm
Enzyme or catalyst: TRIM28:KRAB-ZFP:retroelement chromatin, SUMO ligase activity (active unit: TRIM28)
Where:
  SUMO2:UBE2I = complex of UBE2I-G93-SUMO2, SUMO2-C93-UBE2I
  UBE2I-G93-SUMO2: with S-(glycyl)-L-cysteine (Cys-Gly) at 93
  SUMO2-C93-UBE2I: with S-(glycyl)-L-cysteine (Cys-Gly) at 93
  SUMO2-6K-TRIM28:KRAB-ZFP:retroelement chromatin = complex of KRAB-ZFP:retroelement chromatin, 2 SUMO2-K554,K575,K676,K750,K779,K804-TRIM28
  SUMO2-K554,K575,K676,K750,K779,K804-TRIM28: with sumoylated lysine at 554, sumoylated lysine at 575, sumoylated lysine at 676, sumoylated lysine at 750, sumoylated lysine at 779, sumoylated lysine at 804
PMID: 18082607, 26365490, 31078555, 31427381
Next: step 4, step 6, step 7

Reaction 4: ATF7IP:SETDB1 binds SUMO2-6K-TRIM28:KRAB-ZFP:retroelement chromatin
SETDB1 binds the C-terminal region of TRIM28 (KAP1) which contains the PHD and Bromo domains (Schultz et al. 2002). SETDB1 also binds SUMO2 and the binding depends on lysine residues 33, 42, 35, and 42 of SUMO2 (Rosendorf et al. 2006). In the nucleus, SETDB1 exists in a complex with ATF7IP (hAM, mAM) (inferred from mouse homologs in Tsusaka et al. 2019), which stimulates SETDB1 activity and protects SETDB1 from degradation (Wang et al. 2003, Basavapathruni et al. 2016).
Reaction: SUMO2-6K-TRIM28:KRAB-ZFP:retroelement chromatin + ATF7IP:SETDB1 => ATF7IP:SETDB1:SUMO2-6K-TRIM28:KRAB-ZFP:retroelement chromatin
Takes place in: nucleoplasm
Where:
  ATF7IP:SETDB1 = complex of SETDB1, ATF7IP
  ATF7IP:SETDB1:SUMO2-6K-TRIM28:KRAB-ZFP:retroelement chromatin = complex of ATF7IP:SETDB1, KRAB-ZFP:retroelement chromatin, 2 SUMO2-K554,K575,K676,K750,K779,K804-TRIM28
PMID: 26813693, 14536086, 31576654, 11959841, 16567619
Next: step 5

Reaction 5: SETDB1 in ATF7IP:SETDB1:SUMO2-6K-TRIM28:KRAB-ZFP:retroelement trimethylates lysine-9 of histone H3 in nucleosomes
SETDB1 bound to TRIM28 trimethylates lysine-9 of histone H3 (H3K9) (Schultz et al. 2002, Wang et al. 2003, Basavapathruni et al. 2016). ATF7IP (hAM, mAM) binds SETDB1 in the nucleus and enhances the methyltransferase activity of SETDB1 (Wang et al. 2003, Basavapathruni et al. 2016, also inferred from mouse homologs in Tsusaka et al. 2019, 2020). In mouse embryos, knockout of Trim28 causes a reduction in H3K9 trimethylation and increased expression of transposable elements such as intracisternal A-type particels (IAPs) (Rowe et al. 2010). In mouse embryonic stem cells, SETDB1 (Matsui et al. 2010) and the SETDB1-interacting region of ATF7IP Tsusaka et al. 2020) are required for silencing of retrotransposons. In mouse embryonic stem cells, endogenous retroviruses are targeted by KRAB‑ZFPs, TRIM28, and SETDB1 and become DNA methylated, likely due to interaction between TRIM28 and DNA methylases (Rowe et al. 2010, Rowe et al. 2013). DNA methylation and H3K9 trimethylation regulate distinct sets of loci in mouse embryonic stem cells (Karimi et al. 2011). Heterochromatin initiated by a KRAB-ZFP can spread across several tens of kilobases (Groner et al. 2010).
Reaction: ATF7IP:SETDB1:SUMO2-6K-TRIM28:KRAB-ZFP:retroelement chromatin + 6 SAM => ATF7IP:SETDB1:SUMO2-6K-TRIM28:KRAB-ZFP:retroelement chromatin with H3K9me3 + 6 SAH
Takes place in: nucleoplasm
Enzyme or catalyst: ATF7IP:SETDB1:SUMO2-6K-TRIM28:KRAB-ZFP:retroelement chromatin, histone H3 methyltransferase activity (active unit: SETDB1)
Where:
  SAM = S-adenosyl-L-methionine zwitterion
  ATF7IP:SETDB1:SUMO2-6K-TRIM28:KRAB-ZFP:retroelement chromatin with H3K9me3 = complex of ATF7IP:SETDB1, KRAB-ZFP:retroelement chromatin with H3K9me3, 2 SUMO2-K554,K575,K676,K750,K779,K804-TRIM28
  KRAB-ZFP:retroelement chromatin with H3K9me3 = complex of ZNFs that bind retroelements, Retroelement chromatin with H3K9me3
  Retroelement chromatin with H3K9me3 = complex of Nucleosome with H3K9me3, Retroelements repressed by KRAB-ZFPs
  Nucleosome with H3K9me3 = complex of 2 HIST1H4 (H4C1), 2 Histone H2B, 2 Histone H2A, 2 H3K9me3
  H3K9me3 = any of Me3K10-HIST1H3A (H3C1), Me3K10-HIST2H3A (H3C15), Me3K-10-H3F3A (H3-3A)
  Me3K10-HIST1H3A (H3C1): with N6,N6,N6-trimethyl-L-lysine at 10
  Me3K10-HIST2H3A (H3C15): with N6,N6,N6-trimethyl-L-lysine at 10
  Me3K-10-H3F3A (H3-3A): with N6,N6,N6-trimethyl-L-lysine at 10
  SAH = S-adenosyl-L-homocysteine zwitterion
PMID: 26813693, 14536086, 21624812, 23293284, 20221260, 31576654, 20075919, 20164836, 11959841, 33256805

Reaction 6: NuRD complex binds SUMO2-6K-TRIM28:KRAB-ZNF:retroelement
TRIM28 binds CHD3 (Mi-2alpha), a subunit of the NuRD repressor complex, therefore TRIM28 is inferred to associate with the NuRD complex (Ivanov et al. 2007 and inferred from bovine TRIM28 binding human CHD3). The NuRD complex contains histone deacetylases and histone deacetylase activity is required for full repression by the KRAB-ZFP:TRIM28 complex (Schultz et al. 2001).
Reaction: NuRD complex + SUMO2-6K-TRIM28:KRAB-ZFP:retroelement chromatin => NuRD:SUMO2-6K-TRIM28:KRAB-ZNF:retroelement chromatin
Takes place in: nucleoplasm
Where:
  NuRD complex = complex of MTA1, MTA2, MTA3, (GATAD2A, GATAD2B), Mi-2, RBBP4, HDAC1:HDAC2, RBBP7, MBD3
  MTA1, MTA2, MTA3 = any of MTA1, MTA2, MTA3
  (GATAD2A, GATAD2B) = any of GATAD2A, GATAD2B
  Mi-2 = any of CHD4, CHD3
  HDAC1:HDAC2 = complex of HDAC2, HDAC1
  NuRD:SUMO2-6K-TRIM28:KRAB-ZNF:retroelement chromatin = complex of NuRD complex, SUMO2-6K-TRIM28:KRAB-ZFP:retroelement chromatin
PMID: 18082607, 11230151

Reaction 7: CBX5 (HP-1alpha) binds TRIM28 (KAP1) in SUMO2-6K-TRIM28:KRAB-ZFP:retroelement chromatin
TRIM28 (KAP1) binds the chromoshadow domain of CBX5 (HP1alpha) (Ryan et al. 1999, Ayyanathan et al. 2003, Lechner et al. 2005, Sripathy et al. 2006). One TRIM28 dimer binds one CBX5 dimer (Fonti et al. 2019). Dimerization of CBX5 increases chromatin stiffness, but CBX5 does not appear to affect transcription, local chromatin compaction, or histone methylation (Strom et al. 2021).
Reaction: SUMO2-6K-TRIM28:KRAB-ZFP:retroelement chromatin + CBX5 => CBX5:SUMO2-6K-TRIM28:KRAB-ZFP:retroelement
Takes place in: nucleoplasm
Where:
  CBX5:SUMO2-6K-TRIM28:KRAB-ZFP:retroelement = complex of SUMO2-6K-TRIM28:KRAB-ZFP:retroelement chromatin, CBX5
PMID: 16954381, 15882967, 34106828, 10330177, 12869583, 31427381

Participating genes (76): ATF7IP, CBX5, CHD3, CHD4, GATAD2A, GATAD2B, H2AB1, H2AC14, H2AC18, H2AC20, H2AC4, H2AC6, H2AC7, H2AJ, H2AX, H2AZ2, H2BC1, H2BC11, H2BC12, H2BC12L, H2BC13, H2BC14, H2BC15, H2BC17, H2BC21, H2BC26, H2BC3, H2BC4, H2BC5, H2BC9, H3-3A, H3C1, H3C15, H4C1, HDAC1, HDAC2, MBD3, MTA1, MTA2, MTA3, RBBP4, RBBP7, SETDB1, SUMO2, TRIM28, UBE2I, ZNF136, ZNF141, ZNF224, ZNF257, ZNF264, ZNF273, ZNF28, ZNF30, ZNF317, ZNF320, ZNF324, ZNF331, ZNF33A, ZNF354A, ZNF382, ZNF418, ZNF425, ZNF454, ZNF519, ZNF534, ZNF547, ZNF610, ZNF649, ZNF669, ZNF680, ZNF708, ZNF765, ZNF778, ZNF816, ZNF93